Organism: turkey
Source: PhosphoSitePlus regulatory sites

Modified sites with a known effect (4):
- S78 phosphorylation: SPSRRSRsRSRSRSP | function: molecular association, regulation; protein conformation | protein binding: H3 (induced) | PMID 22056509
- S80 phosphorylation: SRRSRSRsRSRSPGR | function: molecular association, regulation; protein conformation | protein binding: H3 (induced) | PMID 22056509
- S82 phosphorylation: RSRSRSRsRSPGRPA | function: molecular association, regulation; protein conformation | protein binding: H3 (induced) | PMID 22056509
- S84 phosphorylation: RSRSRSRsPGRPAKG | function: molecular association, regulation; protein conformation | protein binding: H3 (induced) | PMID 22056509

Protein: LBR
Protein type: DNA-binding; Membrane protein, integral; Membrane protein, multi-pass
UniProt: G1N806
